Huwentoxin Superfamily (Transporter Classification Database)
============================================================

Diao, J., Lin, Y., Tang, J., and Liang, S. (2003). cDNA sequence analysis of seven peptide toxins from the spider Selenocosmia huwena. Toxicon 42: 715-723. The Huwentoxin SF may be distantly related to the Defensin SF.
8.B.3 - The Huwentoxin-1 (Huwentoxin-1) Family
8.B.4 - The Conotoxin T (Conotoxin T) Family
8.B.5 - The Na+/K+/Ca2+ Channel Targeting Tarantula Huwentoxin (THT) Family
8.B.6 - The Ca2+ Channel-targeting Spider Toxin (CST) Family
8.B.12 - The Spider Toxin (STx2) Family
8.B.16 - The Maurocalcine (MaCa) Family
8.B.19 - The Sea Anemone K+ Channel Blocker Toxin, BcsTx3 (BcsTx3) Family
8.B.21 - The Spider Insecticidal Neurotoxin Cyrtautoxin (Cyrautoxin) Family